Pathway figure: Crosstalk between Tryptophan Metabolism via Kynurenine Pathway and Carbohydrate Metabolism in the Context of Cardio-Metabolic Risk—Review
Paper: Crosstalk between Tryptophan Metabolism via Kynurenine Pathway and Carbohydrate Metabolism in the Context of Cardio-Metabolic Risk—Review. Małgorzata Kiluk, et al. J Clin Med. 2021 Jun;10(11):2484. PMC8199979, F3
Candidate Homo sapiens genes, from OCR of the figure and alias matching: TNF, IL18, TG, IDO1, VCAM1, IL10, CCL2, IL12A, IL12B, IL1B, DYM

Caption: The involvement of kynurenine pathway metabolites in the pathogenesis of heart failure and coronary artery disease.
